Reaction catalysed:
- indolin-2-one + reduced [NADPH--hemoprotein reductase] + O2 = 3-hydroxyindolin-2-one + oxidized [NADPH--hemoprotein reductase] + H2O + H(+)
Rhea reactions: indolin-2-one + reduced [NADPH--hemoprotein reductase] + O2 = 3-hydroxyindolin-2-one + oxidized [NADPH--hemoprotein reductase] + H2O + H(+) (RHEA:31919)
Cofactors recorded on its proteins: heme (1)
Pathways recorded on its proteins:
- Secondary metabolite biosynthesis; 2,4-dihydroxy-1,4-benzoxazin-3-one biosynthesis; 2,4-dihydroxy-1,4-benzoxazin-3-one from indoleglycerol phosphate (1)

Swiss-Prot proteins (1 in 1 organisms):
- Zea mays (Maize): CYP71C2 (Q43255)

This is EC 1.14.14.157, indolin-2-one monooxygenase.
Other names: CYP71C2
Class: Oxidoreductases (EC 1.-.-.-) > Acting on paired donors, with incorporation or reduction of molecular oxygen. The oxygen incorporated need not be derived from O2 (EC 1.14.-.-) > With reduced flavin or flavoprotein as one donor, and incorporation of one atom of oxygen (EC 1.14.14.-)
Comments:
- A cytochrome P450 (heme-thiolate) protein.
- The enzyme is involved in the biosynthesis of protective and allelophatic benzoxazinoids in some plants, most commonly from the family of Poaceae (grasses).
- Formerly EC 1.14.13.138.
